microRNA: hsa-miR-130a-3p
Species: Homo sapiens
Database: DIANA-TarBase

Experimentally supported targets (524):
FOSL2, BROX, TMOD3, IPO5, CRIM1, ZNF3, PUM1, RASA1, HELB, ILK, STEAP4, CCNG2, RAB5B, CRYBG1, RNF213, MAZ, DCHS1, ACVR1, ASF1B, RUNX3, IRF2BPL, FLOT1, MMRN1, CHCHD3, MB21D2,
RELCH, MFSD11, UNC13B, CDPF1, B2M, BRAF, HNRNPK, UBE2D3, CAPN1, CNKSR3, SNRNP40, NUDT3, LZTR1, CNOT9, HIPK3, ARL6IP1, CD34, PHAF1, HLA-C, DHX37, QRICH1, ZBTB38, TNFRSF1B, PPM1F, MGAT4B,
GAK, COPS2, POLR1A, PREB, EAPP, KIF1B, MAP1B, ULK2, ZNF337, STAB1, PBXIP1, FOXM1, PRPF8, ERP44, ABRACL, CAV2, DDX3Y, QARS1, SDHC, PTPRB, HSPG2, UGT8, ERGIC1, ZNF217, HGSNAT,
ATM, TBKBP1, UBE3C, HDGF, MBOAT7, KLF6, ELK4, TUFM, FMNL3, SYNJ2, STMP1, TUBA4A, SRSF2, SENP3, MREG, LOXL2, POGLUT3, LRFN3, POLR2B, MACF1, SETD5, TRIOBP, TTC39A, CBFB, PPHLN1,
TGFBR2, NRP1, ACACA, TSPYL1, CCDC85B, NF2, DGKH, ATXN10, KHNYN, LARS1, RPS6, ABHD2, DUS3L, BRD2, PLAGL2, SLC41A3, PPP3R1, ARHGAP1, ACBD5, OXA1L, EIF4G2, CKAP2, ZFHX3, TIE1, LIPA,
IQGAP1, DUSP14, CNOT1, UQCR10, NCEH1, PIK3R2, SLAIN1, ATP2A2, TSPAN18, DGKZ, TET2, C6orf62, ASB8, MAFF, NDUFV1, CTBP2, TAOK2, ATP6V1E1, DDX17, PUF60, TMEM9B, CPEB4, QKI, CABIN1, CCND2,
STAU1, SDF2, GCC1, SBF2, ATP6V0E1, ANAPC5, SCO1, PHLDA1, BORCS7, DCP2, USF1, PSAP, PDCL, GAS2L1, GRN, KLHL5, RNF26, MTA2, CLPB, DOCK9, FOXK2, DDX5, VASH1, OSMR, CCDC137,
GTF2I, PPP2R5E, SERPINE2, NUP153, TTLL12, PTPN4, DOCK6, RNPEPL1, AP2B1, HECA, SMAD5, DDX27, NABP1, FN1, WARS1, ARFGAP2, HUWE1, HIF1A, RBBP8, KLHL20, TBL1XR1, DAG1, PPP1R7, RNH1, PARP1,
DNAAF5, POLG, SNN, ZBTB35, SRRM2, AXL, NID1, KANK2, TENM2, CAST, OTUD3, IRF1, ZFYVE26, MTHFD2, MRPL28, ZDHHC7, BAG5, AP1S2, PI4K2A, ARHGAP24, BLTP2, RAB1A, APAF1, CCNI, ZNHIT1,
HK2, COX5B, CCT3, TNPO3, YIF1A, ARPC1A, N4BP2L2, MRTFA, KCNQ5, DHCR24, DYNLL2, SLC71A1, PARVA, CNIH1, PCDH10, KMT2C, TTC3, AP2A2, BRPF1, ELOA, ABL1, MAPKAP1, GP2, TP53INP2, RALY,
UBA2, WDR1, EPB41L2, SLC7A11, FAM43A, TUBB6, GRB10, EDN1, VEZF1, LDLR, UBA7, B4GALT2, ANKRD52, CBX5, CDC5L, RBMS2, G6PC3, JARID2, THRA, GET4, DUSP7, RSPRY1, R3HDM4, PDZD11, USP47,
GSK3B, PUM2, OPN3, IRF8, ROCK2, EXOC5, CDV3, UCHL3, EIF2B5, MBNL3, EPAS1, MLLT6, RAB34, STXBP2, WNK1, KDELR2, RAI1, FLYWCH2, WIPF2, CHD8, UBB, EPHA2, CDKN1A, EIF5B, VGLL4,
DCAF13, FEM1B, EXOSC6, NHSL2, UBE4B, SLC39A13, NFKB1, CMTR2, ZMIZ2, PIGS, BAK1, HP1BP3, CEP68, RAVER1, PAFAH1B2, THOP1, PRKAR1A, ITGA6, PYGL, LDOC1, RNF38, TRIO, DEPP1, SNX17, ADD1,
RAI14, RNF24, TXNIP, OAS3, MLEC, PCYT1A, LXN, ABR, SSBP3, NUDCD3, LMNA, ZBTB4, STK4, IFRD2, RAB30, HNRNPM, LAMA4, HM13, HSPA8, EIF3I, VPS4B, PPP2R5B, AKR1A1, PNMA1, RELA,
PRKAA1, ASH1L, DDA1, SEMA3F, ATP5F1E, NIBAN1, NRAS, RAB14, KNTC1, SNAP25, PARP14, RTN4, APLP2, SH2D3C, ANKIB1, CEP55, ZBTB7A, CDC42BPB, SLC35F6, SOD2, CDKN1B, AFAP1, WBP1, BAG3, ATRAID,
SLC44A2, SZRD1, ZFP36, PPP1R15B, ILF2, CZIB, VAT1, DHX30, GNAI2, APLNR, CENPF, TMEM170A, AARS2, XPO7, MED12, MIER1, SHKBP1, MTMR4, ATG16L1, TBL3, CLTC, PECAM1, BTG1, PPIL2, ING1,
KMT2D, PHC2, IL6ST, HERC3, KPNB1, USP48, DCBLD2, ADI1, ATP13A3, TUBB3, ENDOD1, COL18A1, ZNF592, EMP1, TAOK1, ABLIM1, CMIP, FLNB, MPI, RPN1, LDHA, B4GALT5, MTMR9, HDAC7, NEURL4,
ATG4B, EIF3F, STK38, PDE4DIP, CALM2, GADD45A, TGIF2, BCAT1, BEX3, ITGA5, ABCF2, LTBP1, FEM1C, MTMR6, LIPG, HMGA2, DMAC2, CLCN5, INO80, EHD4, GMFB, SND1, SERTAD2, FXR1, RALGAPA2,
SYNCRIP, CSDE1, LGALS8, PHF20, PLOD2, ITGB8, MZT1, WDR6, SRSF1, RGL2, GRB2, NOLC1, RTL6, CDC20, ATP6V0D1, UBC, TPST2, G6PD, SLC66A3, MELK, HSPE1, MLLT1, UBE2W, PGK1, VHL,
BTBD3, FITM2, AGRN, ATP11B, PSMD1, FEZ2, RDH11, MAP3K9, TEX2, SCAF1, PDE7B, ATXN1L, QSER1, STAT3, DICER1, DNM1L, COL6A3, PIGA, DDX21, TMED4, LYPLA1, NDUFA7, SEPTIN2, TENT5A, RHOA,
IFI30, DCUN1D3, HADHB, BICD2, ETF1, PI4KB, INTS1, MYO1C, CSNK1D, SMC4, ELOC, ZNF792, BCL2L11, MGST1, DNM2, BAG6, NCKAP1, SPATA2, JAK1, TRAP1, STX6, SLF2, CTNND1, PWWP3A
